Glycan: (Gal)3 (GlcNAc)4 (Man)3 (Neu5Ac)3
KEGG glycan G00911

Properties
Mass: 2677.4
Composition: (Gal)3 (GlcNAc)4 (Man)3 (Neu5Ac)3
